Superoxides
Bos taurus, Comparative Toxicogenomics Database, MeSH D013481

Interactions in context:
- SOD1 protein modified form inhibits the reaction [AGT protein results in increased abundance of Superoxides] (PMID 20493251)
- Carbonyl Cyanide m-Chlorophenyl Hydrazone inhibits the reaction [[Glucose results in increased chemical synthesis of Superoxides] which results in decreased activity of GAPDH protein] (PMID 11050244)
- [Glucose results in increased chemical synthesis of Superoxides] which results in decreased activity of GAPDH protein (PMID 11050244)
- manganese(III)-tetrakis(4-benzoic acid)porphyrin inhibits the reaction [[Glucose results in increased chemical synthesis of Superoxides] which results in decreased activity of GAPDH protein] (PMID 11050244)
- Thenoyltrifluoroacetone inhibits the reaction [[Glucose results in increased chemical synthesis of Superoxides] which results in decreased activity of GAPDH protein] (PMID 11050244)
- Agmatine inhibits the reaction [MBP protein results in increased abundance of Superoxides] (PMID 24070732)
- MBP protein results in increased abundance of Superoxides (PMID 24070732)
- NOS3 protein results in increased abundance of Superoxides (PMID 16716906)
- sapropterin deficiency promotes the reaction [NOS3 protein results in increased abundance of Superoxides] (PMID 16716906)
- [SOD2 protein results in decreased chemical synthesis of Superoxides] inhibits the reaction [Glucose results in decreased activity of NOS3 protein] (PMID 11696579)
- [SOD2 protein results in decreased chemical synthesis of Superoxides] inhibits the reaction [Glucose results in decreased phosphorylation of NOS3 protein] (PMID 11696579)
- [SOD2 protein results in decreased chemical synthesis of Superoxides] inhibits the reaction [Glucose results in increased O-linked glycosylation of NOS3 protein] (PMID 11696579)
- [UCP1 protein results in decreased chemical synthesis of Superoxides] inhibits the reaction [Glucose results in decreased activity of NOS3 protein] (PMID 11696579)
- [UCP1 protein results in decreased chemical synthesis of Superoxides] inhibits the reaction [Glucose results in decreased phosphorylation of NOS3 protein] (PMID 11696579)
- [UCP1 protein results in decreased chemical synthesis of Superoxides] inhibits the reaction [Glucose results in increased O-linked glycosylation of NOS3 protein] (PMID 11696579)
- NOX5 protein results in increased abundance of Superoxides (PMID 18556569)
- [[Glucose results in increased chemical synthesis of Superoxides] which results in increased glycosylation of SP1 protein] which results in increased expression of SERPINE1 (PMID 11050244)
- SOD1 protein modified form results in increased metabolism of Superoxides (PMID 20493251)
- SOD1 protein results in increased abundance of Superoxides (PMID 20493251)
- SOD1 protein results in increased metabolism of Superoxides (PMID 20493251)
- SOD2 protein results in decreased chemical synthesis of Superoxides (PMID 11696579)
- [Glucose results in increased chemical synthesis of Superoxides] which results in increased glycosylation of SP1 protein (PMID 11050244)
- Resveratrol inhibits the reaction [TNF protein results in increased abundance of Superoxides] (PMID 20978231)
- TNF protein results in increased abundance of Superoxides (PMID 20978231)
- UCP1 protein results in decreased chemical synthesis of Superoxides (PMID 11696579)
- [Xanthine co-treated with XDH protein] results in increased abundance of Superoxides (PMID 19268487)

Effects on cell and tissue processes:
- SOD1 protein inhibits the reaction [[titanium dioxide affects superoxide anion generation] which results in increased abundance of Superoxides], in A549 Cells, Cell Nucleus (PMID 33064449)
